# (3R,6E)-Nerolidol
KEGG compound C19746

Properties:
  Formula: C15H26O
  Exact mass: 222.1984
  Mol weight: 222.37

Reactions:
  trans,trans-Farnesyl diphosphate + H2O <=> (3R,6E)-Nerolidol + Diphosphate (R09618, EC 4.2.3.49)

Pathways:
  Sesquiterpenoid and triterpenoid biosynthesis (map00909)

Classification:
  Phytochemical compounds > Terpenoids > Sesquiterpenoids (C15) > Farnesenes

Cross-references:
  CAS: 7212-44-4
  PubChem: 135626213
  KNApSAcK: C00029339
  PDB-CCD: 28U[PDBj]
